CTRB2 (Homo sapiens): relations recorded in Comparative Toxicogenomics Database
Gene-to-gene relations here were derived automatically, often by joining two papers through a shared chemical. They need not mean that one gene acts on the other.

CTRB2 has its expression controlled by PPARA [PMID 19710929].
CTRB2 is affected by Resveratrol [PMID 23557933]; aflatoxin B1 [PMID 30157460]; aristolochic acid A [PMID 33212167]; atrazine [PMID 22378314]; benzo[a]pyrene [PMID 27901495]; bis(2-ethylhexyl) phthalate [PMID 28412506]; bisphenol A [PMID 23019147]; pirinixic acid [PMID 19710929]; valproic acid [PMID 29154799].